OR1A1 (olfactory receptor, family 1, subfamily A, member 1)
Signalling relations curated in SPIKE. Organism: Homo sapiens.

- Member of: Olfactory receptors-F1 (family)